Relations of Homo sapiens CIRBP in Comparative Toxicogenomics Database, through Pathway Commons
Pathway Commons computed the links between genes from records about chemicals. Many just mean that two genes share a chemical or a treatment in the cited papers.

CIRBP has its expression controlled by FGF2 [PMID 37664457]; NOG [PMID 27188386].
CIRBP is affected by (-)-demecolcine [PMID 23649840]; 1,1,1-Trichloro-2-(o-chlorophenyl)-2-(p-chlorophenyl)ethane [PMID 19371625]; 17beta-estradiol [PMID 22574217]; 2,2',4,4'-Tetrabromodiphenyl ether [PMID 19095052]; 2-methylcholine [PMID 21179406]; 3',5'-cyclic UMP; Bisphenol B [PMID 34186270]; CCCP [PMID 15075239]; Copper [PMID 24690739]; Cuprizon [PMID 34122009]; Delta(9)-tetrahydrocannabinol [PMID 29691375]; FR900359 [PMID 37730182]; N(alpha)-methyl-L-tryptophan [PMID 31054353]; Vincristine [PMID 23649840]; Vitamin E [PMID 19244175]; all-trans-retinoic acid [PMID 23724009]; benzo[a]pyrene [PMID 27901495, 33278487]; benzo[a]pyrene diol epoxide I [PMID 19150397]; bisphenol A [PMID 19371625, 29097150, 32145629, 33221593]; butanal [PMID 26079696]; cadmium atom [PMID 35301059, 37325564]; cannabidiol [PMID 34122009]; cobalt dichloride [PMID 19376846]; copper(II) sulfate [PMID 19549813]; diazinon [PMID 22964155].
CIRBP is affected by disulfiram [PMID 24690739]; dorsomorphin [PMID 27188386]; doxorubicin [PMID 29803840]; ethanol [PMID 29432896]; ethyl methanesulfonate [PMID 23649840]; gallic acid [PMID 34408198]; ivermectin [PMID 32959892]; leflunomide [PMID 28988120]; methyl methanesulfonate [PMID 23649840]; methylmercury chloride [PMID 23103053, 23179753, 27188386, 28001369]; ochratoxin A [PMID 22124623]; paracetamol [PMID 21420995, 29067470, 32479839, 33387578]; polychlorobiphenyl [PMID 21334430]; quercetin [PMID 21632981]; ribonucleotide; sodium azide [PMID 15075239]; sunitinib [PMID 31533062]; temozolomide [PMID 31758290]; thapsigargin [PMID 29453283]; tunicamycin [PMID 29453283]; valproic acid [PMID 23179753, 24383497, 26272509, 27188386, 29154799]; vanadyl sulfate [PMID 16330358]; vorinostat [PMID 27188386].